# L-Valine
Organism: Mus musculus

Receptors in cell-cell communication lists:
1. Slc43a1 (Large neutral amino acids transporter small subunit 3): listed by MEBOCOST; metabolite transporter; PMID 31997805
2. Slc43a2 (Large neutral amino acids transporter small subunit 4): listed by MEBOCOST; metabolite transporter